# TRO
Organism: Homo sapiens
Identifier: Q12816
Protein name: Trophinin

Regulation collected from pathway and interaction resources:
- CTCF (Transcriptional repressor CTCF) represses transcription of TRO [ORegAnno, PAZAR, DoRothEA confidence A; PMID 22951020]
- Binding partners, no direction known: BYSL [HPRD, SPIKE; PMID 9560222, 16713569]; USP7 [HPRD, SPIKE; PMID 16713569]

Intercellular roles and location: adhesion, cell adhesion, intracellular, transmembrane